Organism: Homo sapiens

Regulation collected from pathway and interaction resources:
1. GIP (Gastric inhibitory polypeptide) activates [this gene product] [CellCall, CellChatDB, CellPhoneDB, CellTalkDB, DIP, EMBRACE, Fantom5, Guide2Pharma, HINT, HPMR, HPRD, IntAct, KEGG, Lit-BM-17, Ramilowski2015, SIGNOR, STRING, Wang, connectomeDB2020, iTALK, scConnect; PMID 12627975, 15655707, 7589426, 8795084, 15655705, 17715056, 34254582, 35333651, 35065096, 26572091]
2. GCG (Pro-glucagon) acts on [this gene product] [CellCall, CellChatDB, DIP, Lit-BM-17; PMID 17715056]
3. PPARG (Peroxisome proliferator-activated receptor gamma) induces transcription of [this gene product] [ExTRI, GEREDB, NTNU.Curated; PMID 20332343, 21245029]
4. SP1 (Transcription factor Sp1) induces transcription of [this gene product] [ExTRI, NTNU.Curated, TRRUST, DoRothEA confidence D; PMID 16087722, 16403775]
5. SP3 (Transcription factor Sp3) induces transcription of [this gene product] [ExTRI, NTNU.Curated, TRRUST, DoRothEA confidence D; PMID 16087722, 16403775]
6. PAX6 (Paired box protein Pax-6) induces transcription of [this gene product] [ExTRI, NTNU.Curated; PMID 22778220]

Intercellular roles and location: cell surface, extracellular, intracellular, plasma membrane, plasma membrane transmembrane, receptor, transmembrane
SIGNOR pathways: GLP-1 and GIP receptor signaling in PDAC

Target: GIPR
Identifier: P48546
Protein name: Gastric inhibitory polypeptide receptor